microRNA: mmu-miR-1929-5p
Species: Mus musculus
Database: miRTarBase
Content: experimentally tested microRNA to target interactions; genes are those of the organism named

Weak evidence from HITS-CLIP, PMID 21258322 (9):
Dll3, Zyg11b, Xpo7, Zfp113, Nphs1, Rnd1, Cep97, Hacd3, Cyb5d2

Weak evidence from HITS-CLIP, PMID 23142080 (3):
- Pfkfb2 (6-phosphofructo-2-kinase/fructose-2,6-biphosphatase 2)
- Rgs17 (regulator of G-protein signaling 17)
- Zfp263 (zinc finger protein 263)

Weak evidence from HITS-CLIP, PMID 25083871 (4):
- Dll1 (delta like canonical Notch ligand 1)
- Ccdc157 (coiled-coil domain containing 157)
- Hmgb2 (high mobility group box 2)
- Nacc2 (nucleus accumbens associated 2, BEN and BTB (POZ) domain containing)
